Pathway figure: Construction of a regulatory network for integrated miRNA-target genes
Paper: Hypoxia preconditioned renal tubular epithelial cell-derived extracellular vesicles alleviate renal ischaemia-reperfusion injury mediated by the HIF-1α/Rab22 pathway and potentially affected by microRNAs. Lei Zhang, et al. Int J Biol Sci. 2019;15(6):1161-1176. PMC6567810, F7
Possible Homo sapiens genes, matched automatically to the figure's text: STAT3, PPARGC1A, RFX3, NCOA1, ZNF609, TET1, CREB3L2, TEAD1, SESTD1, NR2C2, NR3C2, SP1, ZKSCAN1, TGFBR1

Caption: Construction of a regulatory network for integrated miRNA-target genes. The predicted interaction network of miRNAs and target genes was constructed by Cytoscape software. Yellow triangles refer to dysregulated miRNAs, while green elliptic points indicate the target genes.
